Reaction: S-adenosyl-L-homocysteine + Cyclopropanated methyl hydroxy methoxy meroacid ACP (1 cyclopropane ring) = S-adenosyl-L-methionine + Methyl hydroxy methoxy meroacid ACP
Not balanced or not checked.
Compounds:
- S-adenosyl-L-homocysteine (MNXM1102167; chebi:57856), C14H20N6O5S, charge 0, SMILES NC1=NC=NC2=C1N=CN2[C@@H]1O[C@H](CSCC[C@H]([NH3+])C(=O)[O-])[C@@H](O)[C@H]1O
- Cyclopropanated methyl hydroxy methoxy meroacid ACP (1 cyclopropane ring) (MNXM7228; biggM:mmmeroacidcyc1ACP)
- S-adenosyl-L-methionine (MNXM1363767; chebi:59789), C15H23N6O5S, charge 1, SMILES C[S+](CC[C@H]([NH3+])C(=O)[O-])C[C@H]1O[C@@H](N2C=NC3=C2N=CN=C3N)[C@H](O)[C@@H]1O
- Methyl hydroxy methoxy meroacid ACP (MNXM7527; biggM:mmmeroacidACP)

The same reaction in each source database:
- BiGG: S-Adenosyl-L-homocysteine + H+ + Cyclopropanated methyl hydroxy methoxy meroacid ACP (1 cyclopropane ring) = S-Adenosyl-L-methionine + Methyl hydroxy methoxy meroacid ACP
- ModelSEED: S-Adenosyl-L-methionine + methyl hydroxy methoxy meroacid ACP = S-Adenosyl-homocysteine + H+ + cyclopropanated methyl hydroxy methoxy meroacid ACP (1 cyclopropane ring)

Names: Mycolic Acid Cyclopropanation; MYC1CYC4

Source identifiers: BiGG MYC1CYC4, ModelSEED rxn10655
MetaNetX MNXR188469
